Reaction: H2O + Amidorphin <-> Unknown + Met-enkephalin-Lys-Lys (SABIO-RK)

Saccharomyces cerevisiae: yapsin 1 (EC 3.4.23.41), YPS1 (P32329). Source: Specificity and kinetic studies on the cleavage of various prohormone mono- and paired-basic residue sites by yeast aspartic protease 3 (PMID 8626758).
  - H2O + Amidorphin => Met-enkephalin-Lys-Lys + Unknown; rate law Michaelis-Menten; recombinant; pH 4, 37 °C; kcat/Km(Amidorphin) 5.7e+05 M^-1 s^-1, concentration(unknown compound) 2e-10 M, Vmax 5.017e-13 ± 5e-14 mol/s, kcat 25.1 s^-1, Km(Amidorphin) 4.4e-05 ± 1.13e-05 M, concentration(Amidorphin) 1.7e-05 to 0.000135 M